indanidine
Rattus norvegicus, Comparative Toxicogenomics Database, MeSH C034204

Effects on cell and tissue processes:
- indanidine results in increased regulation of blood pressure, in Cardiovascular System (PMID 6144555)
- Nifedipine inhibits the reaction [indanidine results in increased regulation of blood pressure], in Cardiovascular System (PMID 6144555)
- Verapamil inhibits the reaction [indanidine results in increased regulation of blood pressure], in Cardiovascular System (PMID 6144555)
- Albuterol inhibits the reaction [indanidine results in increased vasoconstriction], in Cardiovascular System (PMID 6144555)
- Angiotensin-Converting Enzyme Inhibitors inhibits the reaction [indanidine results in increased vasoconstriction], in Cardiovascular System (PMID 6144555)
- indanidine results in increased vasoconstriction, in Blood Vessels (PMID 2993928)
- indanidine results in increased vasoconstriction, in Cardiovascular System (PMID 6144555)
- Nifedipine inhibits the reaction [indanidine results in increased vasoconstriction], in Blood Vessels (PMID 2993928)
- Phenoxybenzamine inhibits the reaction [indanidine results in increased vasoconstriction], in Blood Vessels (PMID 2993928)
- Phenoxybenzamine promotes the reaction [Nifedipine inhibits the reaction [indanidine results in increased vasoconstriction]], in Blood Vessels (PMID 2993928)
- Vasopressins inhibits the reaction [Albuterol inhibits the reaction [indanidine results in increased vasoconstriction]], in Cardiovascular System (PMID 6144555)
